Organism: Escherichia coli K-12 MG1655
General function: translation
Specific function: This is 1 of the proteins that binds and probably mediates the attachment of the 5S RNA into the large ribosomal subunit, where it forms part of the central protuberance. Its 5S rRNA binding is significantly enhanced in the presence of L18.In the 70S ribosome in the initiation state (PubMed:12809609) was modeled to contact protein S13 of the 30S subunit (bridge B1b), connecting the 2 subunits; the protein-protein contacts between S13 and L5 in B1b change in the model with bound EF-G implicating this bridge in subunit movement (PubMed:12809609 and PubMed:18723842). In the two 3.5 A resolved ribosome structures (PubMed:16272117) the contacts between L5, S13 and S19 are different, confirming the dynamic nature of this interaction.Contacts the P site tRNA; the 5S rRNA and some of its associated proteins might help stabilize positioning of ribosome-bound tRNAs.

## Gene Ontology
Function: cytosolic large ribosomal subunit; rRNA binding; structural constituent of ribosome; translation; tRNA binding

Protein: 50S ribosomal protein L5 (rplE, b3308, UniProt P62399)